Type: small molecule
Organism: Homo sapiens

Targets:
- [this small molecule] up-regulates the quantity of pyruvate (small molecule) as its precursor. PMID 15996096

Regulator: phosphonatoenolpyruvate
Identifier: CHEBI:58702